MNXR201194: reaction in the MetaNetX namespace

Reaction: H(+) (MNXM1) + NADPH (MNXM738702) + 7-oxotaurolithocholate (MNXM745344) = NADP(+) (MNXM5) + tauroursodeoxycholate (MNXM730341)
Mass and charge balanced.
Compounds:
- H(+) (MNXM1; mnx:PROTON), H, charge 1, SMILES [H+]
- NADPH (MNXM738702; chebi:57783), C21H26N7O17P3, charge -4, SMILES NC(=O)C1=CN([C@@H]2O[C@H](COP(=O)([O-])OP(=O)([O-])OC[C@H]3O[C@@H](N4C=NC5=C4N=CN=C5N)[C@H](OP(=O)([O-])[O-])[C@@H]3O)[C@@H](O)[C@H]2O)C=CC1
- 7-oxotaurolithocholate (MNXM745344; chebi:137724), C26H42NO6S, charge -1, SMILES C[C@H](CCC(=O)NCCS(=O)(=O)[O-])[C@H]1CC[C@H]2[C@@H]3C(=O)C[C@@H]4C[C@H](O)CC[C@]4(C)[C@H]3CC[C@]12C
- NADP(+) (MNXM5; chebi:58349), C21H25N7O17P3, charge -3, SMILES NC(=O)C1=CC=C[N+]([C@@H]2O[C@H](COP(=O)([O-])OP(=O)([O-])OC[C@H]3O[C@@H](N4C=NC5=C4N=CN=C5N)[C@H](OP(=O)([O-])[O-])[C@@H]3O)[C@@H](O)[C@H]2O)=C1
- tauroursodeoxycholate (MNXM730341; chebi:132028), C26H44NO6S, charge -1, SMILES C[C@H](CCC(=O)NCCS(=O)(=O)[O-])[C@H]1CC[C@H]2[C@@H]3[C@@H](O)C[C@@H]4C[C@H](O)CC[C@]4(C)[C@H]3CC[C@]12C

The same reaction in each source database:
- Rhea 68980: tauroursodeoxycholate + NADP(+) = 7-oxotaurolithocholate + NADPH + H(+)
